phosphatidylinositol 4-phosphate
Homo sapiens, Comparative Toxicogenomics Database, MeSH C037178

Interactions in context:
- F2 protein results in increased abundance of phosphatidylinositol 4-phosphate (PMID 16051184)
- Resveratrol inhibits the reaction [F2 protein results in increased abundance of phosphatidylinositol 4-phosphate] (PMID 16051184)
